A mathematical model (Severe acute respiratory syndrome coronavirus 2; Homo sapiens)

Compartments: USA (size 1) NCIT:C17234

Species
- Susceptible: initial 3.15283e+08
- Exposed: initial 1.44398e+07; NCIT:C171133
- Infected: initial 330053; NCIT:C171133
- Recovered: initial 0
- Total_population: initial 3.30053e+08

Reactions
1. Susceptible_to_Exposed: Susceptible => Exposed
   modifiers: Total_population (lowers the rate), Infected (raises the rate)
   rate = USA * Rate_Law_for_reaction(beta, Susceptible, Total_population, Infected)
   NCIT:C171133
2. Exposed_to_Infected: Exposed => Infected
   rate = USA * sigma * Exposed
   NCIT:C171133
3. Infected_to_Recovered: Infected => Recovered
   rate = USA * gamma * Infected
   NCIT:C25746
4. Recovered_to_Susceptible_(Reinfection): Recovered => Susceptible
   rate = USA * omega * Recovered
   NCIT:C25559, NCIT:C16710

Rules and equations
- Fraction_infected = Infected / Total_population
- R_1 = exp((-eta) * time) * R_1_0 + (1 - exp((-eta) * time)) * R_1_f
- R_2 = exp((-eta) * time) * R_2_0 + (1 - exp((-eta) * time)) * R_2_f
- R_fixed = (R_1 + R_2) / 2
- beta = gamma * R_fixed

Functions
- Rate_Law_for_reaction(beta, S, N, I) = beta * S * I / N

Parameters
omega = 0.01667; sigma = 0.19231; gamma = 0.05556; R_1_0 = 3; R_2_0 = 3; R_1_f = 1.6; R_2_f = 1.6; eta = 0

Initial assignments
- Susceptible = Total_population - Recovered - Exposed - Infected

This is Malkov2020 - SEIRS model of COVID-19 transmission with time-varying R values and reinfection (BioModels BIOMD0000000980).

Organism: Severe acute respiratory syndrome coronavirus 2; Homo sapiens
Publication: PMID 32982082
Annotated as: DOID:0080600

Epidemiological models of COVID-19 transmission assume that recovered individuals have a fully pro- tected immunity. To date, there is no definite answer about whether people who recover from COVID-19 can be reinfected with the severe acute respiratory syndrome coronavirus 2 (SARS-CoV-2). In the absence of a clear answer about the risk of reinfection, it is instructive to consider the possible scenarios. To study the epidemiological dynamics with the possibility of reinfection, I use a Susceptible-Exposed-Infectious- Resistant-Susceptible model with the time-varying transmission rate. I consider three different ways of modeling reinfection. The crucial feature of this study is that I explore both the difference between the reinfection and no-reinfection scenarios and how the mitigation measures affect this difference. The principal results are the following. First, the dynamics of the reinfection and no-reinfection scenarios are in- distinguishable before the infection peak. Second, the mitigation measures delay not only the infection peak, but also the moment when the difference between the reinfection and no-reinfection scenarios becomes prominent. These results are robust to various modeling assumptions.